# Rift Valley fever
KEGG disease H01549
Category: Viral infectious disease

Rift Valley fever is an infectious disease caused by Rift Valley fever virus (RVFV), a phlebovirus in the order Bunyavirales of -ssRNA viruses, and transmitted by Aedes and Culex mosquitoes. RVFV was first isolated in 1931 in Kenya.

Pathogens
  Rift Valley fever virus

Parent group
  Mosquito-borne viral fever
  Arthropod-borne viral fever

Classification
  Human diseases in ICD-11 classification > 01 Certain infectious or parasitic diseases > Certain arthropod-borne viral fevers > 1D44  Rift Valley fever
  Genome-based classification of infectious diseases > Viral infections > Infections caused by -ssRNA viruses
  Infectious diseases by law in Japan [br08406.html]
  Specified pathogens by law in Japan [br08416.html]

Cross-references
  ICD-11: 1D44
  MeSH: D012295

References
  Bird BH et al. Rift Valley fever virus. J Am Vet Med Assoc 234:883-93 (2009) doi:10.2460/javma.234.7.883
  Boshra H et al. Rift valley fever: recent insights into pathogenesis and prevention. J Virol 85:6098-105 (2011) doi:10.1128/JVI.02641-10
